SPG21: innate immunity interactions
Curated in InnateDB. Organism: Homo sapiens.

- TRIM23 interacts with SPG21 (physical association). two hybrid, PMID 25416956